Reaction: an apo-[aryl-carrier protein] + CoA = a holo-[aryl-carrier protein] + adenosine 3',5'-bisphosphate + H(+)
Mass and charge balanced.
Compounds:
- an apo-[aryl-carrier protein] (MNXM1089672; metacycM:Apo-Aryl-Carrier-Proteins), C3H5NO2*2, charge 0, SMILES [*]N[C@@H](CO)C([*])=O
- CoA (MNXM727276; chebi:57287), C21H32N7O16P3S, charge -4, SMILES CC(C)(COP(=O)([O-])OP(=O)([O-])OC[C@H]1O[C@@H](N2C=NC3=C2N=CN=C3N)[C@H](O)[C@@H]1OP(=O)([O-])[O-])[C@@H](O)C(=O)NCCC(=O)NCCS
- a holo-[aryl-carrier protein] (MNXM1089763; metacycM:Holo-Aryl-Carrier-Proteins), C14H25N3O8PS*2, charge -1, SMILES [*]N[C@@H](COP(=O)([O-])OCC(C)(C)[C@@H](O)C(=O)NCCC(=O)NCCS)C([*])=O
- adenosine 3',5'-bisphosphate (MNXM1103458; chebi:58343), C10H11N5O10P2, charge -4, SMILES NC1=NC=NC2=C1N=CN2[C@@H]1O[C@H](COP(=O)([O-])[O-])[C@@H](OP(=O)([O-])[O-])[C@H]1O
- H(+) (MNXM1; mnx:PROTON), H, charge 1, SMILES [H+]

The same reaction in each source database:
- MetaCyc: an apo-[aryl-carrier protein] + coenzyme A => adenosine 3',5'-bisphosphate + a holo-[aryl-carrier protein] + H+

Names: holo-[acyl-carrier-protein] synthase
EC numbers: 2.7.8.7 (holo-[acyl-carrier-protein] synthase)
Source identifiers: MetaCyc RXN-19493
MetaNetX MNXR164361
